Carbon fixation pathways in prokaryotes in Nitrosomonas europaea
Subsystem of Canto-Encalada2022-FBA of simultaneous degradation of ammonia and pollutants (BioModels BIOMD0000001061), a genome-scale metabolic model of Nitrosomonas europaea. It holds 16 reactions and 18 genes.
The model assigns no subsystems; reactions are grouped by the KEGG pathway of their KEGG reaction, so a group may be only a fragment of its pathway.

1. Acetate kinase (ACKr), EC 2.7.2.1, 2.7.2.15
   Acetate + ATP ⇌ Acetyl phosphate + ADP  (cytosol)
   Genes: ALW85_RS11140

2. Phosphotransacetylase (PTAr), EC 2.3.1.8
   Acetyl-CoA + Phosphate ⇌ Acetyl phosphate + Coenzyme A  (cytosol)
   Genes: ALW85_RS01575

3. Formate-tetrahydrofolate ligase (FTHFLi), EC 6.3.4.3
   ATP + Formate + 5,6,7,8-Tetrahydrofolate → 10-Formyltetrahydrofolate + ADP + Phosphate  (cytosol)
   Genes: ALW85_RS01910

4. Methenyltetrahydrofolate cyclohydrolase (MTHFC), EC 1.5.1.15, 3.5.4.9
   H2O + 5,10-Methenyltetrahydrofolate ⇌ 10-Formyltetrahydrofolate + H+  (cytosol)
   Genes: ALW85_RS01910

5. Fumarase (FUM), EC 4.2.1.2
   Fumarate + H2O ⇌ L-Malate  (cytosol)
   Genes: ALW85_RS11935

6. Malate dehydrogenase (MDH), EC 1.1.1.299, 1.1.1.37
   L-Malate + Nicotinamide adenine dinucleotide ⇌ H+ + Nicotinamide adenine dinucleotide - reduced + Oxaloacetate  (cytosol)
   Genes: ALW85_RS04035

7. Methylenetetrahydrofolate dehydrogenase (NADP) (MTHFD), EC 1.5.1.5
   5,10-Methylenetetrahydrofolate + Nicotinamide adenine dinucleotide phosphate ⇌ 5,10-Methenyltetrahydrofolate + Nicotinamide adenine dinucleotide phosphate - reduced  (cytosol)
   Genes: ALW85_RS01910

8. Pyruvate,phosphate dikinase. (PPDK), EC 2.7.9.1
   ATP + Phosphate + Pyruvate → AMP + H+ + Phosphoenolpyruvate + Diphosphate  (cytosol)
   Genes: ALW85_RS12335

9. Phosphoenolpyruvate carboxylase (PPC), EC 4.1.1.31
   CO2 + H2O + Phosphoenolpyruvate → H+ + Oxaloacetate + Phosphate  (cytosol)
   Genes: ALW85_RS03100

10. Acetyl-CoA synthetase (ACS), EC 6.2.1.1
   Acetate + ATP + Coenzyme A → Acetyl-CoA + AMP + Diphosphate  (cytosol)
   Genes: ALW85_RS12210

11. Acetyl-CoA carboxylase (ACCOAC), EC 6.4.1.2
   Bicarbonate + Acetyl-CoA + ATP → ADP + H+ + Malonyl CoA + Phosphate  (cytosol)
   Genes: ALW85_RS03420 and ALW85_RS03415 and ALW85_RS05325 and ALW85_RS03630

12. Acetyl-CoA C-acetyltransferase (ACACT1r), EC 2.3.1.9
   2 Acetyl-CoA ⇌ Coenzyme A + Acetoacetyl-CoA  (cytosol)
   Genes: ALW85_RS11820 or ALW85_RS07980

13. Isocitrate dehydrogenase (NADP) (ICDHyr), EC 1.1.1.42
   Isocitrate + Nicotinamide adenine dinucleotide phosphate ⇌ 2-Oxoglutarate + CO2 + Nicotinamide adenine dinucleotide phosphate - reduced  (cytosol)
   Genes: ALW85_RS09005

14. 5,10-methylenetetrahydrofolate reductase (NADH) (MTHFR2), EC 1.5.1.20
   2 H+ + 5,10-Methylenetetrahydrofolate + Nicotinamide adenine dinucleotide - reduced → 5-Methyltetrahydrofolate + Nicotinamide adenine dinucleotide  (cytosol)
   Genes: ALW85_RS03460

15. Phosphoenolpyruvate synthase (PPS), EC 2.7.9.2
   ATP + H2O + Pyruvate → AMP + 2 H+ + Phosphoenolpyruvate + Phosphate  (cytosol)
   Genes: ALW85_RS12335

16. Succinyl-CoA synthetase (ADP-forming) (SUCOAS), EC 6.2.1.5
   ATP + Coenzyme A + Succinate ⇌ ADP + Phosphate + Succinyl-CoA  (cytosol)
   Genes: ALW85_RS00270 and ALW85_RS00275